Styrene degradation

ModelSEED model template for archaea, version 6. Each reaction is followed by the functional roles that bring it into a model.

NADPH + O2 + H+ + 3-Hydroxyphenylacetate => H2O + NADP + Homogentisate (rxn01823; conditional)
Acrylamide <=> H2O + Vinyl cyanide (rxn03680; conditional)
2 H2O + Vinyl cyanide <=> NH3 + Acrylate (rxn03659; conditional)
Acetyl-CoA + H+ + Acrylate <=> Acetate + Acrylyl-CoA (rxn03799; conditional)
Acetate + Lactoyl-CoA <=> Acetyl-CoA + H+ + L-Lactate (rxn03798; conditional)
NADH + O2 + H+ + Styrene => NAD + Styrene cis-glycol (rxn03717; conditional)
NAD + Styrene cis-glycol <=> NADH + H+ + 3-Vinylcatechol (rxn03655; conditional)
O2 + 3-Vinylcatechol => H+ + 2-Hydroxy-6-oxoocta-2,4,7-trienoate (rxn03704; conditional)
H2O + 2-Hydroxy-6-oxoocta-2,4,7-trienoate <=> H+ + Acrylate + Oxopent-4-enoate (rxn03663; conditional)
NADH + O2 + H+ + 2-Hydroxyphenylacetate => H2O + NAD + Homogentisate (rxn03750; conditional)
H2O + Acrylamide => NH3 + Acrylate (rxn03839; conditional)
  requires: Aliphatic amidase amiE (EC 3.5.1.4)
2 H2O + H+ + Benzyl cyanide <=> NH3 + PACT (rxn07645; conditional)
H2O + Benzyl cyanide <=> 2-Phenylacetamide (rxn07644; conditional)